Integrin, alpha/beta1 (alpha- /beta1 integrin)
Signalling relations curated in SPIKE. Organism: Homo sapiens.

Complex with members: ITGA11, ITGA8, ITGA1, ITGA2, ITGB1, ITGA3, ITGA9, ITGA5, ITGA6, ITGA10, ITGA7, ITGA4, ITGAV
Upstream: ECM activates (+) Integrin, alpha/beta1 by physical interaction, acting on ITGA3 [Lukashev 1998, PMID 9854310]
Upstream: DAPK1 inhibits (-) Integrin, alpha/beta1 by indirect, acting on ITGA3 [Wang 2002, PMID 12370243]
Downstream: Integrin, alpha/beta1 activates (+) Cell motility by indirect [Holly 2000, PMID 11082276]
Downstream: Integrin, alpha/beta1 activates (+) Cell adhesion by indirect. promotes adherence by binding extracellular matrix proteins (e.g. fibronecton, laminin) through its extracellular domain, and connecting to actin cytoskeleton through its intracellular domain. [Takada 2007, PMID 17543136]
Downstream: Integrin, alpha/beta1 inhibits (-) Anoikis by indirect [Frisch 1997, PMID 9330874]